One subsystem of Larocque2014 - Clostridium metabolic network reconstruction (BioModels MODEL1407050000), a genome-scale metabolic model of Clostridioides difficile 630: 7 reactions.

reaction | equation | compartment | EC | gene rule | PMID
pyridoxal kinase | ATP + pyridoxamine => ADP + pyridoxamine 5'-phosphate | cytosol | 2.7.1.35 | - | -
Pyridoxamine-5'-phosphate:2-oxoglutarate aminotransferase | pyruvate + pyridoxamine 5'-phosphate <=> D-alanine + pyridoxal 5'-phosphate | cytosol | 2.6.1.54 | - | -
Pyridoxamine-5'-phosphate:2-oxoglutarate aminotransferase (D-glutamate-forming) | 2-oxoglutarate + pyridoxamine 5'-phosphate <=> D-glutamate + pyridoxal 5'-phosphate | cytosol | 2.6.1.54 | - | -
pyridoxamine:pyruvate aminotransferase | pyruvate + pyridoxamine <=> L-alanine + pyridoxal | cytosol | 2.6.1.30 | - | -
pyridoxal kinase | ATP + pyridoxal => ADP + pyridoxal 5'-phosphate | cytosol | 2.7.1.35 | - | -
Pyridoxine:NADP+ 4-oxidoreductase | H+ + NADPH + pyridoxal => NADP+ + pyridoxine | cytosol | 1.1.1.65 | - | -
pyridoxamine:oxaloacetate aminotransferase | oxaloacetate + pyridoxamine <=> L-aspartate + pyridoxal | cytosol | 2.6.1.31 | - | -

Subsystem: Vitamin B6 metabolism